CLIP2 (CAP-GLY domain containing linker protein 2)
Signalling relations curated in SPIKE. Organism: Homo sapiens.

- Interacts with: MAX (Y2H) [PMID 20936779]